KIR3DX1: innate immunity interactions
Curated in InnateDB. Organism: Homo sapiens.

- IKBKG interacts with KIR3DX1 (physical association). protein array, PMID 20098747